Pathway: L-lysine biosynthesis via DAP pathway
Organism: Thiobacillus denitrificans (strain ATCC 25259 / T1)

Class: Amino-acid biosynthesis

Sub-pathway: (S)-tetrahydrodipicolinate from L-aspartate
Step 3 of 4: 4-hydroxy-tetrahydrodipicolinate synthase, gene dapA (Tbd_1098), UniProt Q3SJU8, EC 4.3.3.7
  L-aspartate 4-semialdehyde + pyruvate = (2S,4S)-4-hydroxy-2,3,4,5-tetrahydrodipicolinate + H2O + H(+) [RHEA:34171]
  Location: Cytoplasm
  Function: Catalyzes the condensation of (S)-aspartate-beta-semialdehyde [(S)-ASA] and pyruvate to 4-hydroxy-tetrahydrodipicolinate (HTPA).
  Evidence for the pathway: by sequence model
Step 4 of 4: 4-hydroxy-tetrahydrodipicolinate reductase, gene dapB (Tbd_1125), UniProt Q3SJS2, EC 1.17.1.8
  (S)-2,3,4,5-tetrahydrodipicolinate + NAD(+) + H2O = (2S,4S)-4-hydroxy-2,3,4,5-tetrahydrodipicolinate + NADH + H(+) [RHEA:35323]
  (S)-2,3,4,5-tetrahydrodipicolinate + NADP(+) + H2O = (2S,4S)-4-hydroxy-2,3,4,5-tetrahydrodipicolinate + NADPH + H(+) [RHEA:35331]
  Location: Cytoplasm
  Function: Catalyzes the conversion of 4-hydroxy-tetrahydrodipicolinate (HTPA) to tetrahydrodipicolinate.
  Evidence for the pathway: by sequence model

Sub-pathway: LL-2,6-diaminopimelate from (S)-tetrahydrodipicolinate (succinylase route)
Step 1 of 3: 2,3,4,5-tetrahydropyridine-2,6-dicarboxylate N-succinyltransferase, gene dapD (Tbd_1220), UniProt Q3SJI4, EC 2.3.1.117
  (S)-2,3,4,5-tetrahydrodipicolinate + succinyl-CoA + H2O = (S)-2-succinylamino-6-oxoheptanedioate + CoA [RHEA:17325]
  Location: Cytoplasm
  Evidence for the pathway: by sequence model
Step 3 of 3: Succinyl-diaminopimelate desuccinylase, gene dapE (Tbd_1271), UniProt Q3SJE0, EC 3.5.1.18
  N-succinyl-(2S,6S)-2,6-diaminopimelate + H2O = (2S,6S)-2,6-diaminopimelate + succinate [RHEA:22608]
  Cofactors: Zn(2+), Co(2+)
  Function: Catalyzes the hydrolysis of N-succinyl-L,L-diaminopimelic acid (SDAP), forming succinate and LL-2,6-diaminopimelate (DAP), an intermediate involved in the bacterial biosynthesis of lysine and meso-diaminopimelic acid, an essential component of bacterial cell walls.
  Evidence for the pathway: by sequence model
